Nr3c2 (MGI:MGI:99459)
Organism: Mus musculus
Type: Gene Ontology causal activity model

Annotated activities:
- Nr3c2 acts causally upstream of or within intracellular sodium ion homeostasis [PMID 9689096]
- Nr3c2 acts causally upstream of or within renal sodium excretion [PMID 9689096]
- Nr3c2 has protein binding; input Hsp90ab1 [PMID 11809749]
- Nr3c2 has steroid binding [PMID 11809749]
Other statements:
- Nr3c2 (part of signaling receptor complex) [PMID 23382219]